Caption: Diversification of DMOA-derived meroterpenoids with Trt1, AusL, and AdrI. C-10’R is highlighted with a red circle.
Paper: Reconstitution of Polyketide-Derived Meroterpenoid Biosynthetic Pathway in Aspergillus oryzae. Takayoshi Awakawa, et al. J Fungi (Basel). 2021 Jun;7(6):486. PMC8235479, F4
Pathway figure: Reconstitution of Polyketide-Derived Meroterpenoid Biosynthetic Pathway in Aspergillus oryzae
